Core anthocyanin biosynthetic pathway adapted from Rausher []
Molecular evolution of anthocyanin pigmentation genes following losses of flower color. Winnie W. Ho, et al. BMC Evol Biol. 2016;16:98. PMC4862180, Fig. 2

Core anthocyanin biosynthetic pathway adapted from Rausher []. Enzymes include: CHS, chalcone synthase; CHI, chalcone isomerase; F3H, flavanone-3-hydroxylase; DFR, dihydroflavonol reductase; ANS, anthocyanidin synthase; and UF3GT, UDP-glucose flavonoid 3-O-glucosyl transferase. Several of the steps required for anthocyanin pigment production are shared with other uncolored flavonoid compounds (e.g., flavones and flavonols). The enzymes examined in this study are shaded in gray

Automatic matches of the figure's words to Homo sapiens gene names (unchecked): LYST
